MNXR197952: reaction in the MetaNetX namespace

Reaction: vellosimine (MNXM1371243) = 16-epivellosimine (MNXM732388)
Mass and charge balanced.

The same reaction in each source database:
- MetaCyc RXN-8225: 16-epivellosimine => vellosimine
